Cell death
Parkinson's Disease Map. Organism: Homo sapiens.

Interactions:
- ATG5 [neuron] => ATG5 {fragment 1-193} [neuron] (catalysed by CAPN1 [neuron], CAPN2 [neuron]; PMID 21182587, 16998475)
- BCL2L1 [neuron] + ATG5 {fragment 1-193} [neuron] => ATG5 {fragment 1-193}:BCL2L1 [mitochondrion] (association; PMID 16998475)
- BCL2L1:BAX [mitochondrion] => BCL2L1 [neuron] + BAX {active} [mitochondrion] (stimulated by ATG5 {fragment 1-193} [neuron]; PMID 16998475)
- CYCS [mitochondrion] => CYCS [neuron] (transport; catalysed by ATG5 {fragment 1-193}:BCL2L1 [mitochondrion]; inhibited by BCL2L1 [neuron]; PMID 16998475)
- APAF1 [neuron] + CYCS [neuron] => CYCS:APAF1 [neuron] (association; PMID 9267021)
- CYCS [neuron] activates apoptosis [neuron] (PMID 16998475)
- CYCS:APAF1 [neuron] + CASP9 [neuron] => APAF1:CYCS:CASP9 [neuron] (PMID 18931687, 9390557)
- APAF1:CYCS:CASP9 [neuron] => Apoptosome (CYCS:APAF1:Caspase-9 (CASP9 {p10 subunit}:CASP9 {p35 subunit})) [neuron] (catalysed by APAF1:CYCS:CASP9 [neuron]; PMID 9390557)
- CASP3 [neuron] => caspase-3 (CASP3 {p12 subunit}:CASP3 {p17 subunit}) {active} [neuron] (catalysed by Apoptosome (CYCS:APAF1:Caspase-9 (CASP9 {p10 subunit}:CASP9 {p35 subunit})) [neuron]; PMID 9390557, 10206961)
- CASP7 [neuron] => caspase-7 (CASP7 {p20 subunit}:CASP7 {p11 subunit}) {active} [neuron] (catalysed by Apoptosome (CYCS:APAF1:Caspase-9 (CASP9 {p10 subunit}:CASP9 {p35 subunit})) [neuron]; PMID 9922454)
- VIM [neuron] => (degraded) (catalysed by caspase-7 (CASP7 {p20 subunit}:CASP7 {p11 subunit}) {active} [neuron], caspase-3 (CASP3 {p12 subunit}:CASP3 {p17 subunit}) {active} [neuron], caspase-6 (CASP6 {p18 subunit}:CASP6 {p11 subunit}) {active} [neuron]; PMID 10469173, 11423904)
- CTNNB1 [neuron] => (degraded) (catalysed by caspase-3 (CASP3 {p12 subunit}:CASP3 {p17 subunit}) {active} [neuron]; PMID 10748026)
- PRKCD [neuron] => (degraded) (catalysed by caspase-3 (CASP3 {p12 subunit}:CASP3 {p17 subunit}) {active} [neuron]; PMID 8976194)
- DBNL [neuron] => (degraded) (catalysed by caspase-3 (CASP3 {p12 subunit}:CASP3 {p17 subunit}) {active} [neuron]; PMID 11689006)
- ADD1 [neuron] => (degraded) (catalysed by caspase-3 (CASP3 {p12 subunit}:CASP3 {p17 subunit}) {active} [neuron]; PMID 10823823)
- GAS2 [neuron] => (degraded) (catalysed by caspase-7 (CASP7 {p20 subunit}:CASP7 {p11 subunit}) {active} [neuron], caspase-3 (CASP3 {p12 subunit}:CASP3 {p17 subunit}) {active} [neuron]; PMID 10564664, 7489707)
- GSN [neuron] => (degraded) (catalysed by caspase-3 (CASP3 {p12 subunit}:CASP3 {p17 subunit}) {active} [neuron]; PMID 19625752)
- BAX {active} [mitochondrion] activates apoptosis [neuron] (PMID 22892098)
- BCL2L1 [neuron] => BCL2L1 {fragment 25-233} [neuron] (inhibited by BCL2L1 {phosphorylated at S62} [neuron]; PMID 23519076)
- BCL2L1 [neuron] + PINK1 [mitochondrion] => PINK1:BCL-xL (BCL2L1:PINK1) [mitochondrion] (association; PMID 23519076)
- BCL2L1 {fragment 25-233} [neuron] activates apoptosis [neuron] (PMID 23519076)
- PINK1:BCL-xL (BCL2L1:PINK1) [mitochondrion] => BCL2L1 {phosphorylated at S62} [neuron] (PMID 23519076)
- SCF-Cdc4 ubiquitin ligase complex (FBXW7:SCF-Cdc4 complex) [neuron] => SCF-Cdc4 complex [neuron] + FBXW7 {ubiquitinated} [neuron] (catalysed by PRKN [neuron]; PMID 23858059)
- PRKN [neuron] + PINK1 [mitochondrion] => PINK1:PRKN [mitochondrion] (association; catalysed by VDAC1 [mitochondrion], VDAC2 [mitochondrion], VDAC3 [mitochondrion]; PMID 21801009, 23060438)
- FBXW7 {ubiquitinated} [neuron] => (degraded) (catalysed by UPS [neuron]; PMID 23858059)
- Bcl-XL interacting BH3-only proteins (PMAIP1:BBC3:BCL2L1:BAD:BID {p15 subunit}) [mitochondrion] + BCL2L1 [mitochondrion] <=> Bcl-XL interacting BH3-only proteins:BCL2L1 [mitochondrion] (association; PMID 10195903, 10807576, 10198631, 11463392, 12624108)
- BCL2L1 [mitochondrion] activates BCL2L1:BAX [mitochondrion] (PMID 16998475)
- BCL2L1 [mitochondrion] + CHCHD2 [mitochondrion] => CHCHD2:BCL2L1 [mitochondrion] (uncertain step; possibly catalysed by apoptosis signaling [mitochondrion]; PMID 25662902, 25476776)
- BCL2L1:BAX [mitochondrion] + PARK7 {mutated L166P} [mitochondrion] => BCL2L1:mutated PARK7 (BCL2L1:PARK7 {mutated L166P}) [mitochondrion] + BAX {active} [mitochondrion] (dissociation; PMID 22892098)
- CHCHD2:BCL2L1 [mitochondrion] may inhibit BAX {active} [mitochondrion] (PMID 25662902)
- Permeability transition pore (VDAC1:SLC25A4:PPIF) {closed} [mitochondrion] => Permeability transition pore (PPIF:SLC25A4:VDAC1) {open} [mitochondrion] (requires ROS [mitochondrion], mitochondrial depolarization [mitochondrial matrix]; inhibited by ATP [mitochondrion]; PMID 16495942)
- Permeability transition pore (PPIF:SLC25A4:VDAC1) {open} [mitochondrion] activates apoptosis [neuron] (PMID 22152474)
- Ca2+ [mitochondrial matrix] => Ca2+ [neuron] (requires Permeability transition pore (PPIF:SLC25A4:VDAC1) {open} [mitochondrion]; PMID 16495942)
- MCL1 {phosphorylated at S121} [neuron] => MCL1 {phosphorylated at S121, ubiquitinated, phosphorylated at S159} [neuron] (catalysed by TRIM17 [neuron], SCF-Cdc4 ubiquitin ligase complex (FBXW7:SCF-Cdc4 complex) [neuron]; PMID 22976837, 23858059, 17670986)
- MCL1 {phosphorylated at S121, ubiquitinated, phosphorylated at S159} [neuron] => (degraded) (catalysed by UPS [neuron]; PMID 22976837, 23858059, 17670986)
- PIN1:JIP3 (MAPK8IP3:PIN1) [mitochondrion] => PIN1 [neuron] + MAPK8IP3 [neuron] (catalysed by JNK cascade [neuron]; PMID 16504941, 17878917)
- BCL2L11 {phosphorylated at S65} [neuron] + PIN1 [neuron] => BIMEL PIN1 (BCL2L11 {phosphorylated at S65, active}:PIN1) [neuron] (association; PMID 16504941, 17878917)
- PIN1 [neuron] inhibits BAX {active} [neuron] (PMID 19182807)
- PIN1 [neuron] + MCL1 {phosphorylated at S121} [neuron] => PIN1:MCL1 {phosphorylated at T163} [neuron] (association; inhibited by MCL1 {phosphorylated at S121} [neuron]; PMID 17670986)
- BIMEL PIN1 (BCL2L11 {phosphorylated at S65, active}:PIN1) [neuron] activates apoptosis [neuron] (PMID 16504941, 17878917)
- BAX {active} [neuron] => 2xBAX {active} [mitochondrion] (transport; PMID 11136736)
- BAX {active} [neuron] => BAX {phosphorylated} [mitochondrion] (catalysed by GSK3B {active} [neuron]; PMID 15525785)
- BAX {active} [neuron] + BID {p15 subunit} [neuron] => BAX:BID {p15 subunit} [neuron] (association)
- BAX {active} [neuron] + XRCC6 [neuron] => BAX:XRCC6 [neuron] (association; PMID 18710944)
- DIABLO [mitochondrion] => DIABLO [neuron] (transport; requires 2xBAK1 {active} [mitochondrion], 2xBAX {active} [mitochondrion]; PMID 12941691, 12660240)
- CYCS [mitochondrion] => CYCS [neuron] (transport; requires 2xBAX {active} [mitochondrion], 3xVDAC1 [mitochondrion]; possibly inhibited by TRAP1 {phosphorylated} [mitochondrial matrix]; PMID 12941691, 12660240, 17579517)
- CASP3:XIAP {active} [neuron] => CASP3 [neuron] + XIAP [neuron] (dissociation; catalysed by DIABLO [neuron]; PMID 15282301, 9230442)
- DIABLO [neuron] + XIAP [neuron] => DIABLO:XIAP [neuron] (association; PMID 15282301, 9230442)
- XIAP {active}:CASP9 [neuron] => CASP9 [neuron] + XIAP [neuron] (dissociation; catalysed by DIABLO [neuron]; PMID 15282301, 9230442)
- CASP7:XIAP {active} [neuron] => CASP7 [neuron] + XIAP [neuron] (dissociation; catalysed by DIABLO [neuron]; PMID 15282301, 9230442)
- XIAP [neuron] => (degraded) (catalysed by HTRA2 {active} [neuron]; PMID 22273571, 24657776, 11583623)
- CASP9 [neuron] => CASP9 {phosphorylated at S196} [neuron] (catalysed by AKT1 [neuron]; PMID 18931687)
- CASP9 [neuron] => CASP9 {phosphorylated at S196} [neuron] (catalysed by MAPK1 {phosphorylated at T185, phosphorylated at Y187, active} [neuron]; PMID 18931687, 12792650)
- BAX {phosphorylated} [mitochondrion] activates intrinsic apoptosis [mitochondrion] (PMID 15525785)
- VDAC1 [mitochondrion] => 3xVDAC1 [mitochondrion] (requires intrinsic apoptosis [mitochondrion]; PMID 19461077)
- HTRA2 [mitochondrion] => HTRA2 {active} [neuron] (transport; requires intrinsic apoptosis [mitochondrion]; PMID 21619488)
- BAX:BID {p15 subunit} [neuron] => BAX {active} [neuron] + BID {p15 subunit} [neuron] (dissociation; PMID 10629050)
- BID {p15 subunit} [neuron] => BID {myristoylated, p15 subunit} [mitochondrion] (transport)
- BID {p15 subunit} [neuron] => BID {p15 subunit} [neuron] (catalysed by NMT1 [neuron]; PMID 11099414)
- BCL2 [mitochondrion] + BID {myristoylated, p15 subunit} [mitochondrion] => BCL2:BID {myristoylated, p15 subunit} [mitochondrion] (association; PMID 12624108)
- BID {myristoylated, p15 subunit} [mitochondrion] + BAK1 {active} [mitochondrion] => BAK1:BID {myristoylated, p15 subunit} [mitochondrion] (association; PMID 10950869)
- BCL2:BID {myristoylated, p15 subunit} [mitochondrion] => BID {myristoylated, p15 subunit} [mitochondrion]
- BAK1:BID {myristoylated, p15 subunit} [mitochondrion] => 2xBAK1 {active} [mitochondrion] + BID {myristoylated, p15 subunit} [mitochondrion] (dissociation; PMID 12721291, 10950869)
- 2xBAK1 {active} [mitochondrion] may activate BBC3 [neuron] (PMID 17996028)
- MCL1 {phosphorylated at S121} [neuron] => MCL1 {phosphorylated at S121, ubiquitinated, phosphorylated at S159} [neuron] (inhibited by PIN1:MCL1 {phosphorylated at T163} [neuron]; PMID 17670986)
- BCL2L11 [mitochondrion] => BCL2L11 {phosphorylated at S65} [neuron] (catalysed by JNK cascade [neuron], GSK3B {active} [neuron]; PMID 20371704, 16504941, 17878917)
- NDRG1 [neuron] inhibits BCL2L11 [mitochondrion] (PMID 19622774)
- MCL1 [neuron] => MCL1 {phosphorylated at S121} [neuron] (catalysed by GSK3B {active} [neuron]; PMID 22976837, 17670986)
- MCL1 [neuron] => MCL1 {phosphorylated at S121} [neuron] (catalysed by MAPK1 {phosphorylated at T185, phosphorylated at Y187, active} [neuron]; possibly catalysed by GSK3B {active} [neuron]; PMID 17670986)
- VDAC1 [mitochondrion] => VDAC1 {phosphorylated} [mitochondrion] (catalysed by GSK3B {active} [neuron]; PMID 16288047)
- CYCS [mitochondrion] => CYCS [neuron] (transport; requires VDAC1 {phosphorylated} [mitochondrion]; PMID 22976837, 17670986)
- MAPK10 [neuron] => MAPK10 {phosphorylated, active} [neuron] (catalysed by MAP2K4 {phosphorylated} [neuron], MAP2K7 {phosphorylated} [neuron]; PMID 18206122)
- MCL1 [neuron] => MCL1 {phosphorylated at S121} [neuron] (catalysed by MAPK10 [neuron]; PMID 17670986)
- MAPK10 {phosphorylated, active} [neuron] activates 2xBAK1 {active} [mitochondrion] (PMID 17303404)
- MAPK10 {phosphorylated, active} [neuron] activates 2xBAX {active} [mitochondrion] (PMID 17303404)
- MCL1 [neuron] inhibits apoptosis [neuron] (PMID 22152474, 22976837, 17670986)
- ATG12 [neuron] + MCL1 [neuron] => MCL1:ATG12 [neuron] (association; PMID 22152474)
- MCL1:ATG12 [neuron] activates apoptosis [neuron] (PMID 22152474)
- Bcl-2:BH-3 only proteins (BBC3:BID {p15 subunit}:BCL2L11 {phosphorylated}:BMF {phosphorylated}) [mitochondrion] + BCL2 [mitochondrion] <=> BCL2 family complex (BCL2:Bcl-2:BH-3 only proteins) [mitochondrion] (association; PMID 7834748, 10807576, 10198631, 11463392, 12624108)
- mitochondrial dysfunction [mitochondrion] may activate intrinsic apoptosis [mitochondrion] (PMID 16495942)
- HK2 [neuron] + VDAC1 [mitochondrion] => HK2:VDAC1 [mitochondrion] (association; PMID 16288047)
- BAK1 {active} [mitochondrion] => 2xBAK1 {active} [mitochondrion] (PMID 12721291)
- GSN [neuron] inhibits VDAC1 [mitochondrion] (PMID 11039896, 17254575, 20936779, 12022949)
- VDAC1 [mitochondrion] + BCL2 [neuron] => BCL2:VDAC1 [mitochondrion] (association; PMID 19461077)
- BAD [neuron] => BAD {phosphorylated} [neuron] (catalysed by AKT1 [neuron]; PMID 15183529)
- BAD {phosphorylated} [neuron] + 14-3-3 [neuron] => 14-3-3:p-BAD complex (14-3-3:BAD {phosphorylated}) [neuron] (association; PMID 12657644)
- 14-3-3:p-BAD complex (14-3-3:BAD {phosphorylated}) [neuron] => 14-3-3 [neuron] + BAD [neuron] (dissociation; catalysed by Calcineurin B complex (PPP3CC:PPP3R1) [neuron])
- BAD [neuron] => BAD [mitochondrion] (transport)
- BAD [mitochondrion] + BCL2 [mitochondrion] => BAD:BCL-2 (BCL2:BAD) [neuron] (association)
- NEK1 [neuron] inhibits VDAC1 [mitochondrion] (PMID 19158487, 20230784)
- CASP2 [neuron] => Caspase-2 (CASP2 {p13 subunit}:CASP2 {p18 subunit}) [neuron] (catalysed by PIDDsome (CRADD:PIDD1) [neuron]; PMID 22078875)
- Caspase-2 (CASP2 {p13 subunit}:CASP2 {p18 subunit}) [neuron] may trigger CYCS [neuron] (PMID 18931687)
- BID [neuron] => BID {p15 subunit} [neuron] (catalysed by GZMB [neuron], Caspase-8 (CASP8 {p18 subunit}:CASP8 {p10 subunit}) [neuron]; PMID 12804595, 11114298)
- MAPK8 [neuron] => MAPK8 {phosphorylated at Y185, active} [neuron] (catalysed by MAP2K4 {phosphorylated} [neuron], MAP2K7 {phosphorylated} [neuron]; PMID 18206122)
- 14-3-3 zeta:Bax (BAX:YWHAZ) [neuron] => BAX {active} [neuron] + YWHAZ {phosphorylated} [neuron] (catalysed by MAPK8 {phosphorylated at Y185, active} [neuron]; PMID 15071501)
- MAPK8 {phosphorylated at Y185, active} [neuron] inhibits BCL2 [mitochondrion] (PMID 16953201, 18955970, 12039864, 17928127, 18497563, 15225643, 15733859, 18570871, 10567572)
- 14-3-3 sigma:Bax (BAX:SFN) [neuron] => BAX {active} [neuron] + SFN {phosphorylated} [neuron] (catalysed by MAPK8 {phosphorylated at Y185, active} [neuron]; PMID 15071501)
- MAPK8 {phosphorylated at Y185, active} [neuron] activates 2xBAX {active} [mitochondrion] (PMID 17303404)
- MAPK8 {phosphorylated at Y185, active} [neuron] activates 2xBAK1 {active} [mitochondrion] (PMID 17303404)
- MAPK9 [neuron] => MAPK9 {phosphorylated, active} [neuron] (catalysed by MAP2K4 {phosphorylated} [neuron], MAP2K7 {phosphorylated} [neuron]; PMID 18206122)
- MAPK9 {phosphorylated, active} [neuron] activates 2xBAK1 {active} [mitochondrion] (PMID 17303404)
- MAPK9 {phosphorylated, active} [neuron] activates 2xBAX {active} [mitochondrion] (PMID 17303404)
- XRCC6 {acetylated} [neuron] => XRCC6 [neuron] (catalysed by SIRT3 [neuron]; PMID 18710944)

Genes: BCL2L1, BAX, ATG5, MAPK8IP3, PIN1, MCL1, ATG12, PARK7, PINK1, FBXW7, PMAIP1, BBC3, BAD, BID, BCL2L11, BMF, YWHAQ, VDAC1, SLC25A4, PPIF, BCL2, BAK1, CASP8, CYCS, APAF1, CASP9, PRKN, PPP3CC, PPP3R1, DIABLO, XIAP, CASP7, CHCHD2, CASP3, CRADD, PIDD1, CASP6, YWHAZ, SFN, XRCC6, CASP2, HK2, GZMB, MAPK8, TRAP1, NEK1, NMT1, AKT1, GSK3B, GAS2, VDAC3, MAPK9, HTRA2, VDAC2, CTNNB1, ADD1, VIM, CAPN2, MAPK10, SIRT3, GSN, DBNL, PRKCD, MAP2K7, TRIM17, MAPK1, MAP2K4, CAPN1, NDRG1

Small molecules and drugs: Ca2+, ROS, ATP

Outcomes and processes: mitochondrial dysfunction, apoptosis, intrinsic apoptosis, mitochondrial depolarization, apoptosis signaling, JNK cascade, UPS